EC 2.7.11.24: mitogen-activated protein kinase (BRENDA) (part 18 of 24)

Post-translational modification (continued):
- phosphoprotein (p38 MAPK is activated through phosphorylation by MKK3, a MAPK kinase EC 2.7.11.25); Homo sapiens [Miller 2005]
- phosphoprotein (p38 MAPK needs to be activated by phosphorylation); Rattus norvegicus [Samuvel 2005]
- phosphoprotein (p38 MAPKalpha is activated by phosphorylation at Thr180 and Tyr182 through recombinant GST-tagged MKK6 mutant S207E/T211E, for activation and specific dual phosphorylation of the recombinant enzyme, the His-tag needs to be removed by thrombin, because it can cause unspecific phosphorylation at other sites); Homo sapiens [Szafranska 2005a]
- phosphoprotein (p38 and ERK1/2 are activated by phosphorylation at Thr180 and Tyr182, or Thr202 and Tyr204, respectively, through MKKs); Mus musculus [Abidi 2008]
- phosphoprotein (p38 is phosphorylated and activated by MAPK kinases MEK6); Homo sapiens [Ma 2014]
- phosphoprotein (p38 isozymes are activated by phosphorylation through MAPK kinases MKK3, MKK6, and MAPKAP-2, EC 2.7.11.25, except for isozyme beta which is not activated by MKK3); Homo sapiens [Uddin 2004]
- phosphoprotein (p38alpha MAP kinase is phosphorylated by the MAPKK MKK6, EC 2.7.11.25, at Thr180 and Tyr182, phosphorylation activates p38alpha MAPK); Mus musculus [Bukhtiyarova 2004]
- phosphoprotein (p38alpha MAPK are activated by phosphorylation through MAPK kinases, e.g. MKK3 and MKK6, overview); Mus musculus [Heinrichsdorff 2008]
- phosphoprotein (p38alpha is activated by phosphorylation at Thr180/Tyr182 by kinase Src, EC 2.7.10.2, mechanical pressure on the cell induces p38 phosphorylation, which is suppressed by PKC isozymes, EC 2.7.11.13); Homo sapiens [Hofmann 2004]
- phosphoprotein (p38beta can autophosphorylate and thus autoactivate itself, the C tail of p38beta inhibits autophosphorylation); Homo sapiens [Beenstock 2014]
- phosphoprotein (p38gamma is phosphorylated and activated by MAPK kinase MKK6); Homo sapiens [Maisonneuve 2016]
- phosphoprotein (phosphorylated on tyrosine in vivo); Dictyostelium discoideum [Gaskins 1994]
- phosphoprotein (phosphorylation activates ERK); Danio rerio [Torii 2004]
- phosphoprotein (phosphorylation activates MAPKs, PD98059 inhibits ERK1/2 phosphorylation by MEK1/2, i.e. mitogen-activated kinase-extracellular signal-regulated kinase kinase); Homo sapiens [Liu 2008b]
- phosphoprotein (phosphorylation at Thr183 and Tyr185 for activation); Mammalia [Johnson 1996]
- phosphoprotein (phosphorylation ate the activation loop residue Y185 by MKK4 activates JNK); Homo sapiens [Shaw 2008]
- phosphoprotein (phosphorylation of the enzyme by MAPK kinase MEK activates the enzyme); Ovis aries [Ni 2015]
- phosphoprotein (phosphorylation through focal adhesion kinase activates ERK, which susequently leads to phosphorylation of focal adhesion kinase through phosphorylated ERK, which promotes the disassembly of focal adhesion (hemidesmosome disruption) during cell migration); Homo sapiens [Choi 2015]
- phosphoprotein (pmk-1 is phosphorylated and activated by mitogen-activated protein kinase kinase mkk-4. Treatment of worms with arsenite, a toxic ROS-producing compound, induces a robust phosphorylation of PMK-1, induction of oxidative stress-responsive genes, and eventual lethality); Caenorhabditis elegans [Andrusiak 2016]
- phosphoprotein (pmk-2 is phosphorylated and activated by mitogen-activated protein kinase kinase sek-1); Caenorhabditis elegans [Andrusiak 2016]
- phosphoprotein (pmk-3 is phosphorylated and activated by mitogen-activated protein kinase kinase mek-1); Caenorhabditis elegans [Andrusiak 2016]
- phosphoprotein (rapidly Tyr186-phosphorylated in response to osmotic stress, heat shock, serum starvation, and H2O2); Drosophila melanogaster [Han 1998b]
- phosphoprotein (regulation by phosphorylation of the activation loop, increases substrate and ATP binding as well as the phosphotransfer rate, phosphorylation/activation of ERK1 and ERK2 by the MAPK kinase-1); eukaryota [Adams 2001]
- phosphoprotein (the MAPK is phosphorylated and activated in the MAPK signaling cascade by 2 mechanisms: 1. by MEKs, EC 2.7.11.25, docking at the ED domain or the CD domain of MAPKs, or 2. by MKK7, MLK, JNK or MKP-7 docking at the scaffolding protein JIP in the JNK signaling pathway); vertebrata [Torii 2004]
- phosphoprotein (the MAPKs are activated by phosphorylation through MAPK kinases, overview); Mus musculus, Homo sapiens, Rattus norvegicus, Sus scrofa, Oryctolagus cuniculus, Canis lupus familiaris [Ravingerova 2003]
- phosphoprotein (the MAPKs are phosphorylated and activated by MAPKKs, EC 2.7.11.25, e.g. MKKs or MEKs, overview); Mammalia [Edmunds 2004]
- phosphoprotein (the MAPKs are phosphorylated and activated by MAPKKs, EC 2.7.11.25, e.g. Ste7p, Pbs2p, or MKK1/2p, overview); Saccharomyces cerevisiae [Edmunds 2004]
- phosphoprotein (the enzyme is Tyr phosphorylated and activated in response to osmotic and heat stress. Spk1 is required for sexual differentiation and sporulation); Schizosaccharomyces pombe [Zaitsevskaya-Carter 1997]
- phosphoprotein (the enzyme is phosphorylated and activated by a mitogen-activated protein kinase kinase, GST-tagged MPK3 is activated by constitutively active MKK4 and MKK5, which cause a dual phosphorylation of the TEY motif in the activation loop); Arabidopsis thaliana [Leissing 2016]
- phosphoprotein (the enzyme is phosphorylated and activated by a mitogen-activated protein kinase kinase, GST-tagged MPK4 is activated by constitutively active MKK1 and MKK2, which cause a dual phosphorylation of the TEY motif in the activation loop); Arabidopsis thaliana [Leissing 2016]
- phosphoprotein (the enzyme is phosphorylated and activated by a mitogen-activated protein kinase kinase, GST-tagged MPK6 is activated by constitutively active MKK4 and MKK5, which cause a dual phosphorylation of the TEY motif in the activation loop); Arabidopsis thaliana [Leissing 2016]
- phosphoprotein (the enzyme is regulated by reversible phosphorylation of the activation loop, phosphorylation enhances the substrate binding of ERK2 by 2fold); eukaryota [Adams Joseph 2003]
- phosphoprotein (the mitogen-activated protein kinases are regulated by reversible phosphorylation); Homo sapiens [Ratner 2001]
- phosphoprotein (the two phosphorylation sites found in the loop between subdomain VII and VIII); Petunia x hybrida [Decroocq-Ferrant 1995]
- phosphoprotein (tyrosine phosphorylated during oocyte maturation); Xenopus laevis [Posada 1991]

Variants:
- Construction of several truncation mutants; Rattus norvegicus [Bind 2004]
- Gpmk1 MAP kinase disruption mutants of Fusarium graminearum are fully viable in vitro but are unable to infect wheat due to lack of secreted lipolytic enzymes, amylolytic and pectinolytic enzymes are not affected by gpmk1 gene disruption, apathogenic phenotype; Fusarium graminearum [Jenczmionka 2005]
- Tyr-215 mutant shows no autophosphorylation and no phosphorylation of myelin basic protein; Medicago sativa [Duerr 1993]
- a kgb-1 null mutant is obtained by targeted deletion; Caenorhabditis elegans [Andrusiak 2016]
- a strain with mutations in both pmk-1 and pmk-2 is serendipitously identified in a screen searching for suppressors of the pmk-1 loss of function phenotype following bacterial infection; Caenorhabditis elegans [Andrusiak 2016]
- a strain with mutations in both pmk-1 and pmk-2 is serendipitously identified in a screen searching for suppressors of the pmk-1 loss of function phenotype following bacterial infection. Removing the 3'-UTR of pmk-2 causes its expression in the intestine, which is sufficient to rescue the Esp phenotype of pmk-1 mutants; Caenorhabditis elegans [Andrusiak 2016]
- at least five residues must be mutated simultaneously to produce an ERK2 mutant that is predominantly monomeric. Mutants, whether monomers or dimers, have specific protein kinase activities under fixed assay conditions that are roughly equivalent to wild-type ERK2; Homo sapiens [Wilsbacher 2006]
- construction of a JNK-1 deletion mutant expressing daf-16-GFP, the mutant exhibits a reduced thermal tolerance and reproductive fitness at higher temperatures compared to the wild-type enzyme, jnk-1 overexpression leads to enhanced translocation of DAF-16; Caenorhabditis elegans [Wolf 2007]
- construction of mutant knockout p38alphaLPC-KO mice, hepatocyte-specific ablation of p38alpha in mice results in activation of MKK4 and MKK3/6 and excessive activation of JNK in the liver after in vivo challenge with bacterial lipopolysaccharide. Despite increased JNK activity, p38alpha-deficient hepatocytes are not sensitive to LPS/TNF toxicity showing that JNK activation is not sufficient to mediate TNF-induced liver damage. Lipopolysaccharide injection causes liver failure in mice lacking both p38alpha and IkappaB kinase 2 in hepatocytes, when combined with partial nuclear factor-kappaB inhibition, p38alpha deficiency sensitizes the liver to cytokine-induced damage; Mus musculus [Heinrichsdorff 2008]
- development and evaluation of a high-throughput affinity-based screening technology, ATLAS, for soluble proteins, e.g. p38 MAP kinase, effects of p38 MAP kinase inhibitors, overview; Homo sapiens [Patel 2008]
- effects of overexpression of substrate Smad1 mutant S187A/S195A/S205A/S213A compared to overexpression of Smad1 wild-type, ventralizing of embryos, overview; Xenopus laevis [Sater 2003]
- elevating expression levels of p38alpha wild-type results in only a slight increase in their apparent phosphorylation that is not sufficient to induce phosphorylation of the p38 substrate MAPKAPK2. Expression of the chimera containing Gln218-Val246, which possesses the highest intrinsic activity as a recombinant purified protein, leads to its spontaneously phosphorylation at high levels in HEK-293 cells and to a spontaneous, signal-independent phosphorylation of MK2. Generation of a p38alpha/beta/alpha/beta chimera that has, in addition to the G-helix-MKI (Gln218-Val246) region from p38beta, also the C-terminus of p38beta, Leu334-Gln364. The p38alpha/beta/alpha/beta chimera shows lose spontaneous activity and is more active than the parental chimera. p38alpha/beta/alpha/beta is phosphorylated at higher levels and shows higher phosphorylation of MK2 in HEK-293 cells than p38alpha/beta/alpha; Homo sapiens [Beenstock 2014]
- elevating expression levels of p38beta wild-type results in only a slight increase in their apparent phosphorylation that is not sufficient to induce phosphorylation of the p38 substrate MAPKAPK2. Expression of the chimera containing Gln218-Val246, which possesses the highest intrinsic activity as a recombinant purified protein, leads to its spontaneously phosphorylation at high levels in HEK-293 cells and to a spontaneous, signal-independent phosphorylation of MK2. Construction of enzyme mutants by insertion of premature stop codons p38beta generating p38beta C-terminal truncation mutants p38betaT341, p38betaV345, p38betaF348, and p38betaK355, the mutants lacking the C-terminus show elevated spontaneous MKK6-independent autophosphorylation activities. Generation of a p38alpha/beta/alpha/beta chimera that has, in addition to the G-helix-MKI (Gln218-Val246) region from p38beta, also the C-terminus of p38beta, Leu334-Gln364. The p38alpha/beta/alpha/beta chimera shows lose spontaneous activity and is more active than the parental chimera. p38alpha/beta/alpha/beta is phosphorylated at higher levels and shows higher phosphorylation of MK2 in HEK-293 cells than p38alpha/beta/alpha; Homo sapiens [Beenstock 2014]
- enzyme silencing by selective siRNA; Mus musculus [Koeberle 2015]
- enzyme-deficient mutant mice show defects in growth arrest and increased tumorigenesis; Mus musculus [Brancho 2003]
- generation of a gene replacement DELTACsFUS3 knockout mutant. Fungal development and conidial productivity of the knockout mutant, overview; Bipolaris sorokiniana [Leng 2015]
- generation of a gene replacement DELTACsHOG1 knockout mutant. DELTACshog1 mutants are significantly reduced in growth under the oxidative stress produced by 10mM H2O2 and the salt stress produced by 1.5mM KCl. Fungal development and conidial productivity of the knockout mutant, overview; Bipolaris sorokiniana [Leng 2015]
- generation of a gene replacement DELTACsSLT2 knockout mutant. Fungal development and conidial productivity of the knockout mutant, overview; Bipolaris sorokiniana [Leng 2015]
- generation of the T-DNA insertion lines mpk6-2 (Salk 073907) and mpk6-3(Salk 127507), that are loss-of-function mutants, the mutants are less sensitive to NaCl or Na-glutamate, but not to KCl or mannitol, as compared with that of wild-type seedlings; Arabidopsis thaliana [Han 2014]
- generation of the knockout mutant DELTAFoSlt2 by targeted gene disruption, complementation with the wild-type gene; Fusarium oxysporum f. sp. cubense [Ding 2015]
- hog1delta mutant, is unable to grow in the presence of 1-NM-PP1; Saccharomyces cerevisiae [Westfall 2006]
- isolation of several MTK loss-of-function mutants of TmkA, effects of wild-type and mutant enzymes on host growth, morphology, and conidiation, overview; Trichoderma virens [Mukherjee 2003]
- metabolic effects and regulation of recombinant MPK2 in transgenic Arabidopsis thaliana plants, detailed overview; Pisum sativum [Ortiz-Masia 2008]
- overexpression of MPK4 substrate MSK1 in wild-type plants leads to activated salicylic-dependent resistance, but does not interfere with induction of a defense gene by jasmonate; Arabidopsis thaliana [Andreasson 2005]
- the Ste5 scaffold protein can be used as a platform to systematically reshape output of the yeast mating MAP kinase pathway, construction of synthetic positive- and negative-feedback loops by dynamically regulating recruitment of pathway modulators to an artificial binding site on Ste5, they show ultrasensitive dose response, accelerated or delayed response times, and tunable adaptation, overview; Saccharomyces cerevisiae [Bashor 2008]
- transgenic jnk-1 deletion mutant, exhibits a reduced thermal tolerance and reproductive fitness at higher temperatures; Caenorhabditis elegans [Wolf 2007]
- transgenic mice expressing a dominant negative mutant MAP kinase, inhibits the activity of endogenous p38 MAP kinase and reduces levels of IFN-gamma in serum; Mus musculus [Hedrick 2006]
- wild-type and mutant binding analysis with nonphosphorylated and phosphorylated cofactor and derivative, i.e. ATP and AMP-PNP, overview; Rattus norvegicus [Xiao 2015]
- C177S/C222S/K250A/K251A/K265A/K270A (site-directed mutagenesis, the hexa-surfaced mutant forms crystallization complexes with inhibitor furan-2-carboxylic acid (3-[5-(4H-[1,2,4]triazol-3-yl)-1H-indazol-3-yl]-phenyl)-amide in contrast to other mutant variants or the wild-type enzyme); Homo sapiens [Shaw 2008]
- D144A (kinase-dead mutant, is unable to grow on 1000 mM sorbitol); Saccharomyces cerevisiae [Westfall 2006]
- D176A (active p38alpha mutant, crystals do not appear spontaneously, cross-seeding approaches using crystals of mutant D176A+F327L as the source of microseeds results in crystals suitable for X-ray analysis); Mus musculus [Diskin 2007]
- D176A (site-directed mutagenesis of p38beta, the intrinsically active variant is spontaneously phosphorylated and active toward MK2, the mutant manifests elevated catalytic activity when immunoprecipitated from cells not exposed to any activating signal); Homo sapiens [Beenstock 2014]
- D176A/F327L (most active p38alpha mutant, improvement of crystallization assays, obtained with abolishing phosphorylation completely by reducing both the temperature and duration of induction and by significantly shortening the N-terminal hexahistidine spacer, facilitating the growth of well diffracting crystals); Mus musculus [Diskin 2007]
- D176A/F327S (active p38alpha mutant, crystals do not appear spontaneously, cross-seeding approaches using crystals of mutant D176A+F327L as the source of microseeds results in crystals suitable for X-ray analysis); Mus musculus [Diskin 2007]
- D176A/F327S (site-directed mutagenesis of p38alpha, the intrinsically active variant is spontaneously phosphorylated and active toward MK2, the mutant manifests elevated catalytic activity when immunoprecipitated from cells not exposed to any activating signal); Homo sapiens [Beenstock 2014]
- D3K/C6V/S8N/14E (site-directed mutagenesis using JNK2 1-362 or 1-364, the mutant does not crystallize); Homo sapiens [Shaw 2008]
- D546V (site-directed mutagenesis, the mutant enzyme is exclusively localized in the nucleus and especially in the Golgi apparatus, not in the cytoplasm, in contrast to the wild-type enzyme); Rattus norvegicus [Bind 2004]
- E339A (in 100 mM KCl completely dimeric); Homo sapiens [Wilsbacher 2006]
- F329A (retains ability to dimerize significantly in 100 mM KCl); Homo sapiens [Wilsbacher 2006]
- G110A (site-directed mutagenesis of isozyme alpha, the mutant shows a slightly decreased Km value for ATP, but unaltered activity compared to the wild-type enzyme, decreased sensitivity for inhibitors compared to the wild-type enzyme); Mus musculus [Fitzgerald 2003]
- G110D (site-directed mutagenesis of isozyme alpha, the mutant shows a decreased Km value for ATP, but unaltered activity compared to the wild-type enzyme, decreased sensitivity for inhibitors compared to the wild-type enzyme); Mus musculus [Fitzgerald 2003]
- H176A/F181A/L4A (retains ability to dimerize significantly in 100 mM KCl); Homo sapiens [Wilsbacher 2006]
- H176E (retains ability to dimerize significantly in 100 mM KCl); Homo sapiens [Wilsbacher 2006]
- H176E/E343A (retains ability to dimerize significantly in 100 mM KCl); Homo sapiens [Wilsbacher 2006]
- H176E/L2E/E343A (retains ability to dimerize significantly in 100 mM KCl); Homo sapiens [Wilsbacher 2006]
- H176E/L4A (in 100 mM KCl almost completely monomeric); Homo sapiens [Wilsbacher 2006]
- I101A (site-directed mutagenesis); Rattus norvegicus [Xiao 2015]
- I124A (site-directed mutagenesis); Rattus norvegicus [Xiao 2015]
- I238A (site-directed mutagenesis); Rattus norvegicus [Xiao 2015]
- K203A/E204A (site-directed mutagenesis, the mutant does not crystallize); Homo sapiens [Shaw 2008]
- K340A (in 100 mM KCl completely dimeric); Homo sapiens [Wilsbacher 2006]
- K340E/L3E (retains ability to dimerize significantly in 100 mM KCl); Homo sapiens [Wilsbacher 2006]
- K52R (retains residual activity that permitts slow but readily detectable growth on 1000 mM sorbitol, residual growth is eliminated in the presence of 1-NM-PP1); Saccharomyces cerevisiae [Westfall 2006]
- K53A (kinase-negative mutant); Homo sapiens [Kawai 2009]
- K61A (site-directed mutagenesis, inactive mutant, the point mutation within the beta-3 sheet of subdomain II disrupts the ATP-binding site in PsMPK2); Pisum sativum [Ortiz-Masia 2008]
- K717S (site-directed mutagenesis, the mutant enzyme is exclusively localized in the nucleus and Golgi apparatus, not in the cytoplasm, in contrast to the wild-type enzyme); Rattus norvegicus [Bind 2004]
- L102A/Q103A (site-directed mutagenesis); Rattus norvegicus [Xiao 2015]
- L105A (site-directed mutagenesis); Rattus norvegicus [Xiao 2015]
- L110A (site-directed mutagenesis); Rattus norvegicus [Xiao 2015]
- L113A (site-directed mutagenesis); Rattus norvegicus [Xiao 2015]
- L154A (site-directed mutagenesis); Rattus norvegicus [Xiao 2015]
- L155A (site-directed mutagenesis); Rattus norvegicus [Xiao 2015]
- L161A (site-directed mutagenesis); Rattus norvegicus [Xiao 2015]
- L198A (site-directed mutagenesis); Rattus norvegicus [Xiao 2015]
- L235A (site-directed mutagenesis); Rattus norvegicus [Xiao 2015]
- L2E (in 100 mM KCl completely dimeric); Homo sapiens [Wilsbacher 2006]
- L4A (retains ability to dimerize significantly in 100 mM KCl); Homo sapiens [Wilsbacher 2006]
- T100A (Hog1-as-mutant, fully functional analog-sensitive allele of HOG1, is unable to grow in the presence of 1-NM-PP1, permits acute inhibition of the enzyme without other detectable perturbations of the cell, in the presence of inhibitor Rck2 modification is completely abrogated); Saccharomyces cerevisiae [Westfall 2006]
- T106M (inhibitor-insensitive mutant); Homo sapiens [Kawai 2009]

References:
[Johnson 1996] Johnson, L.N.; Noble, M.E.M.; Owen, D.J. Active and inactive protein kinases: structural basis for regulation (1996), Cell, 85, 149-158.
[Adams Joseph 2003] Adams Joseph, A. Activation loop phosphorylation and catalysis in protein kinases: is there functional evidence for the autoinhibitor model? (2003), Biochemistry, 42, 601-607.
[Adams 2001] Adams, J.A. Kinetic and catalytic mechanisms of protein kinases (2001), Chem. Rev., 101, 2271-2290.
[Han 1998b] Han, S.J.; Choi, K.Y.; Brey, P.T.; Lee, W.J. Molecular cloning and characterization of a Drosophila p38 mitogen-activated protein kinase (1998), J. Biol. Chem., 273, 369-374.
[Posada 1991] Posada, J.; Sanghera, J.; Pelech, S.; Aebersold, R.; Cooper, J.A. Tyrosine phosphorylation and activation of homologous protein kinases during oocyte maturation and mitogenic activation of fibroblasts (1991), Mol. Cell. Biol., 11, 2517-2528.
[Gaskins 1994] Gaskins, C.; Maeda, M.; Firtel, R.A. Identification and functional analysis of a developmentally regulated extracellular signal-regulated kinase gene in Dictyostelium discoideum (1994), Mol. Cell. Biol., 14, 6996-7012.
[Duerr 1993] Duerr, B.; Gawienowski, M.; Ropp, T.; Jacobs, T. MsERK1: a mitogen-activated protein kinase from a flowering plant (1993), Plant Cell, 5, 87-96.
[Decroocq-Ferrant 1995] Decroocq-Ferrant, V.; Decroocq, S.; Van Went, J.; Schmidt, E.; Kreis, M. A homologue of the MAP/ERK family of protein kinase genes is expressed in vegetative and in female reproductive organs of Petunia hybrida (1995), Plant Mol. Biol., 27, 339-350.
[Zaitsevskaya-Carter 1997] Zaitsevskaya-Carter, T.; Cooper, J.A. Spm1, a stress-activated MAP kinase that regulates morphogenesis in S. pombe (1997), EMBO J., 16, 1318-1331.
[Ratner 2001] Ratner, A.J.; Bryan, R.; Weber, A.; Nguyen, S.; Barnes, D.; Pitt, A.; Gelber, S.; Cheung, A.; Prince, A. Cystic fibrosis pathogens activate Ca2+-dependent mitogen-activated protein kinases signaling pathways in airway epithelial cells (2001), J. Biol. Chem., 276, 19267-19275.
[Szafranska 2005a] Szafranska, A.E.; Luo, X.; Dalby, K.N. Following in vitro activation of mitogen-activated protein kinases by mass spectrometry and tryptic peptide analysis: purifying fully activated p38 mitogen-activated protein kinase alpha (2005), Anal. Biochem., 336, 1-10.
[Hofmann 2004] Hofmann, M.; Zaper, J.; Bernd, A.; Bereiter-Hahn, J.; Kaufmann, R.; Kippenberger, S. Mechanical pressure-induced phosphorylation of p38 mitogen-activated protein kinase in epithelial cells via Src and protein kinase C (2004), Biochem. Biophys. Res. Commun., 316, 673-679.
[Jenczmionka 2005] Jenczmionka, N.J.; Schafer, W. The Gpmk1 MAP kinase of Fusarium graminearum regulates the induction of specific secreted enzymes (2005), Curr. Genet., 47, 29-36.
[Sater 2003] Sater, A.K.; El-Hodiri, H.M.; Goswami, M.; Alexander, T.B.; Al-Sheikh, O.; Etkin, L.D.; Akif Uzman, J. Evidence for antagonism of BMP-4 signals by MAP kinase during Xenopus axis determination and neural specification (2003), Differentiation, 71, 434-444.
[Andreasson 2005] Andreasson, E.; Jenkins, T.; Brodersen, P.; Thorgrimsen, S.; Petersen, N.H.; Zhu, S.; Qiu, J.L.; Micheelsen, P.; Rocher, A.; Petersen, M.; Newman, M.A.; Bjorn Nielsen, H.; Hirt, H.; Somssich, I.; Mattsson, O.; Mundy, J. The MAP kinase substrate MKS1 is a regulator of plant defense responses (2005), EMBO J., 24, 2579-2589.
[Mukherjee 2003] Mukherjee, P.K.; Latha, J.; Hadar, R.; Horwitz, B.A. TmkA, a mitogen-activated protein kinase of Trichoderma virens, is involved in biocontrol properties and repression of conidiation in the dark (2003), Eukaryot. Cell, 2, 446-455.
[Brancho 2003] Brancho, D.; Tanaka, N.; Jaeschke, A.; Ventura, J.J.; Kelkar, N.; Tanaka, Y.; Kyuuma, M.; Takeshita, T.; Flavell, R.A.; Davis, R.J. Mechanism of p38 MAP kinase activation in vivo (2003), Genes Dev., 17, 1969-1978.
[Torii 2004] Torii, S.; Nakayama, K.; Yamamoto, T.; Nishida, E. Regulatory mechanisms and function of ERK MAP kinases (2004), J. Biochem., 136, 557-561.
[Edmunds 2004] Edmunds, J.W.; Mahadevan, L.C. MAP kinases as structural adaptors and enzymatic activators in transcription complexes (2004), J. Cell Sci., 117, 3715-3723.
[Samuvel 2005] Samuvel, D.J.; Jayanthi, L.D.; Bhat, N.R.; Ramamoorthy, S. A role for p38 mitogen-activated protein kinase in the regulation of the serotonin transporter: evidence for distinct cellular mechanisms involved in transporter surface expression (2005), J. Neurosci., 25, 29-41.
[Bind 2004] Bind, E.; Kleyner, Y.; Skowronska-Krawczyk, D.; Bien, E.; Dynlacht, B.D.; Sanchez, I. A novel mechanism for mitogen-activated protein kinase localization (2004), Mol. Biol. Cell, 15, 4457-4466.
[Ravingerova 2003] Ravingerova, T.; Barancik, M.; Strniskova, M. Mitogen-activated protein kinases: a new therapeutic target in cardiac pathology (2003), Mol. Cell. Biochem., 247, 127-138.
[Miller 2005] Miller, A.L.; Webb, M.S.; Copik, A.J.; Wang, Y.; Johnson, B.H.; Kumar, R.; Thompson, E.B. p38 Mitogen-activated protein kinase (MAPK) is a key mediator in glucocorticoid-induced apoptosis of lymphoid cells: correlation between p38 MAPK activation and site-specific phosphorylation of the human glucocorticoid receptor at serine 211 (2005), Mol. Endocrinol., 19, 1569-1583.
[Fitzgerald 2003] Fitzgerald, C.E.; Patel, S.B.; Becker, J.W.; Cameron, P.M.; Zaller, D.; Pikounis, V.B.; O'Keefe, S.J.; Scapin, G. Structural basis for p38alpha MAP kinase quinazolinone and pyridol-pyrimidine inhibitor specificity (2003), Nat. Struct. Biol., 10, 764-769.
[Uddin 2004] Uddin, S.; Ah-Kang, J.; Ulaszek, J.; Mahmud, D.; Wickrema, A. Differentiation stage-specific activation of p38 mitogen-activated protein kinase isoforms in primary human erythroid cells (2004), Proc. Natl. Acad. Sci. USA, 101, 147-152.
[Bukhtiyarova 2004] Bukhtiyarova, M.; Northrop, K.; Chai, X.; Casper, D.; Karpusas, M.; Springman, E. Improved expression, purification, and crystallization of p38alpha MAP kinase (2004), Protein Expr. Purif., 37, 154-161.
[Diskin 2007] Diskin, R.; Engelberg, D.; Livnah, O. High-resolution diffracting crystals of intrinsically active p38alpha MAP kinase: a case study for low-throughput approaches (2007), Acta Crystallogr. Sect. D, 63, 260-265.
[Wilsbacher 2006] Wilsbacher, J.L.; Juang, Y.C.; Khokhlatchev, A.V.; Gallagher, E.; Binns, D.; Goldsmith, E.J.; Cobb, M.H. Characterization of mitogen-activated protein kinase (MAPK) dimers (2006), Biochemistry, 45, 13175-13182.
[Westfall 2006] Westfall, P.J.; Thorner, J. Analysis of mitogen-activated protein kinase signaling specificity in response to hyperosmotic stress: use of an analog-sensitive HOG1 allele (2006), Eukaryot. Cell, 5, 1215-1228.
[Hedrick 2006] Hedrick, M.N.; Olson, C.M.; Conze, D.B.; Bates, T.C.; Rincon, M.; Anguita, J. Control of Borrelia burgdorferi-specific CD4+-T-cell effector function by interleukin-12- and T-cell receptor-induced p38 mitogen-activated protein kinase activity (2006), Infect. Immun., 74, 5713-5717.
[Wolf 2007] Wolf, M.; Nunes, F.; Henkel, A.; Heinick, A.; Paul, R.J. The MAP kinase JNK-1 of Caenorhabditis elegans: Location, activation, and influences over temperature-dependent insulin-like signaling, stress responses, and fitness (2007), J. Cell. Physiol., 214, 721-729.
[Patel 2008] Patel, R.; Lebrun, L.A.; Wang, S.; Howett, L.J.; Thompson, P.A.; Appleman, J.R.; Li, B. ATLAS - a high-throughput affinity-based screening technology for soluble proteins: technology application using p38 MAP kinase (2008), Assay Drug Dev. Technol., 6, 55-68.
[Heinrichsdorff 2008] Heinrichsdorff, J.; Luedde, T.; Perdiguero, E.; Nebreda, A.R.; Pasparakis, M. p38alpha MAPK inhibits JNK activation and collaborates with IkappaB kinase 2 to prevent endotoxin-induced liver failure (2008), EMBO Rep., 9, 1048-1054.
[Liu 2008b] Liu, W.; Liang, Q.; Balzar, S.; Wenzel, S.; Gorska, M.; Alam, R. Cell-specific activation profile of extracellular signal-regulated kinase 1/2, Jun N-terminal kinase, and p38 mitogen-activated protein kinases in asthmatic airways (2008), J. Allergy Clin. Immunol., 121, 893-902.e2.
[Abidi 2008] Abidi, P.; Zhang, H.; Zaidi, S.M.; Shen, W.J.; Leers-Sucheta, S.; Cortez, Y.; Han, J.; Azhar, S. Oxidative stress-induced inhibition of adrenal steroidogenesis requires participation of p38 mitogen-activated protein kinase signaling pathway (2008), J. Endocrinol., 198, 193-207.
[Shaw 2008] Shaw, D.; Wang, S.M.; Villasenor, A.G.; Tsing, S.; Walter, D.; Browner, M.F.; Barnett, J.; Kuglstatter, A. The crystal structure of JNK2 reveals conformational flexibility in the MAP kinase insert and indicates its involvement in the regulation of catalytic activity (2008), J. Mol. Biol., 383, 885-893.
[Ortiz-Masia 2008] Ortiz-Masia, D.; Perez-Amador, M.A.; Carbonell, P.; Aniento, F.; Carbonell, J.; Marcote, M.J. Characterization of PsMPK2, the first C1 subgroup MAP kinase from pea (Pisum sativum L.) (2008), Planta, 227, 1333-1342.
[Bashor 2008] Bashor, C.J.; Helman, N.C.; Yan, S.; Lim, W.A. Using engineered scaffold interactions to reshape MAP kinase pathway signaling dynamics (2008), Science, 319, 1539-1543.
[Kawai 2009] Kawai, K.; Saito, A.; Sudo, T.; Osada, H. A p38 mitogen-activated protein kinase inhibitor screening method using growth recovery of Escherichia coli as an index (2009), Anal. Biochem., 388, 128-133.
[Xiao 2015] Xiao, Y.; Warner, L.R.; Latham, M.P.; Ahn, N.G.; Pardi, A. Structure-based assignment of Ile, Leu, and Val methyl groups in the active and inactive forms of the mitogen-activated protein kinase extracellular signal-regulated kinase 2 (2015), Biochemistry, 54, 4307-4319.
[Leissing 2016] Leissing, F.; Nomoto, M.; Bocola, M.; Schwaneberg, U.; Tada, Y.; Conrath, U.; Beckers, G.J. Substrate thiophosphorylation by Arabidopsis mitogen-activated protein kinases (2016), BMC Plant Biol., 16, 48.
[Koeberle 2015] Koeberle, A.; Pergola, C.; Shindou, H.; Koeberle, S.C.; Shimizu, T.; Laufer, S.A.; Werz, O. Role of p38 mitogen-activated protein kinase in linking stearoyl-CoA desaturase-1 activity with endoplasmic reticulum homeostasis (2015), FASEB J., 29, 2439-2449.
[Ma 2014] Ma, B.; Wells, A. The mitogen-activated protein (MAP) kinases p38 and extracellular signal-regulated kinase (ERK) are involved in hepatocyte-mediated phenotypic switching in prostate cancer cells (2014), J. Biol. Chem., 289, 11153-11161.
[Beenstock 2014] Beenstock, J.; Ben-Yehuda, S.; Melamed, D.; Admon, A.; Livnah, O.; Ahn, N.; Engelberg, D. The p38beta mitogen-activated protein kinase possesses an intrinsic autophosphorylation activity, generated by a short region composed of the alpha-G helix and MAPK insert (2014), J. Biol. Chem., 289, 23546-23556.
[Maisonneuve 2016] Maisonneuve, P.; Caillet-Saguy, C.; Vaney, M.; Bibi-Zainab, E.; Sawyer, K.; Raynal, B.; Haouz, A.; Delepierre, M.; Lafon, M.; Cordier, F.; Wolff, N. Molecular basis of the interaction of the human protein tyrosine phosphatase non-receptor type 4 (PTPN4) with the mitogen-activated protein kinase p38gamma (2016), J. Biol. Chem., 291, 16699-16708.
[Andrusiak 2016] Andrusiak, M.G.; Jin, Y. Context specificity of stress-activated mitogen-activated protein (MAP) kinase signaling: the story as told by Caenorhabditis elegans (2016), J. Biol. Chem., 291, 7796-7804.
[Han 2014] Han, S.; Wang, C.; Wang, W.; Jiang, J. Mitogen-activated protein kinase 6 controls root growth in Arabidopsis by modulating Ca2+-based Na+ flux in root cell under salt stress (2014), J. Plant Physiol., 171, 26-34.
[Choi 2015] Choi, Y.H.; Yang, D.J.; Kulkarni, A.; Moh, S.H.; Kim, K.W. Mycosporine-like amino acids promote wound healing through focal adhesion kinase (FAK) and mitogen-activated protein kinases (MAP kinases) signaling pathway in keratinocytes (2015), Mar. Drugs, 13, 7055-7066.
[Ni 2015] Ni, H.; Sheng, X.; Cui, X.; Gu, M.; Liu, Y.; Qi, X.; Xing, S.; Guo, Y. Epidermal growth factor-mediated mitogen-activated protein kinase3/1 pathway is conducive to in vitro maturation of sheep oocytes (2015), PLoS ONE, 10, e0120418.
[Ding 2015] Ding, Z.; Li, M.; Sun, F.; Xi, P.; Sun, L.; Zhang, L.; Jiang, Z. Mitogen-activated protein kinases are associated with the regulation of physiological traits and virulence in Fusarium oxysporum f. sp. cubense (2015), PLoS ONE, 10, e0122634.
[Leng 2015] Leng, Y.; Zhong, S. The role of Mitogen-Activated Protein (MAP) kinase signaling components in the fungal development, stress response and virulence of the fungal cereal pathogen Bipolaris sorokiniana (2015), PLoS ONE, 10, e0128291.